FABP4: pathway-derived functional interactions
Reactome functional interaction network. Organism: Homo sapiens.

- FABP4 is functionally linked, without direction, to [same complex, shared input] LIPE.
- FABP4 is functionally linked, without direction, to [shared input] CCNC, CDK19, CDK8, CREBBP, EP300, FAM120B, GPS2, H3-3A, H3C1, H3C15, H4C1, HDAC3, HELZ2, MED1, MED10, MED11, MED12, MED13, MED13L, MED14, MED15, MED16, MED17, MED18, MED19, MED20, MED21, MED22, MED23, MED24, MED25, MED26, MED27, MED28, MED29, MED30, MED31, MED4, MED6, MED7, MED8, MED9, NCOA1, NCOA2, NCOA3, NCOR1, NCOR2, PPARG, PPARGC1A, RXRA, TBL1X, TBL1XR1, THRAP3.